MNXR102181: Outer Membrane Cytochrome Periplasmic Cytochrome redox (electrons in)

Reaction: Periplasmic cytochromes c type - reduced (MNXM146439) [side 1] + Outer Membrane Cytochrome c type oxidized (low potential) (MNXM147532) [side 2] = Periplasmic cytochromes c type oxidized (MNXM146440) [side 1] + Outer Membrane Cytochrome c type reduced 1(low potential) (MNXM147533) [side 2]
Not balanced or not checked. Transport between compartments.
Compounds:
- Periplasmic cytochromes c type - reduced (MNXM146439; biggM:ppcr)
- Outer Membrane Cytochrome c type oxidized (low potential) (MNXM147532; biggM:omclo)
- Periplasmic cytochromes c type oxidized (MNXM146440; biggM:ppco)
- Outer Membrane Cytochrome c type reduced 1(low potential) (MNXM147533; biggM:omclr)

The same reaction in each source database:
- BiGG OMCPPCI (Outer Membrane Cytochrome Periplasmic Cytochrome redox (electrons in)): Outer Membrane Cytochrome c type oxidized (low potential) [extracellular] + Periplasmic cytochromes c type - reduced [periplasm] = Outer Membrane Cytochrome c type reduced 1(low potential) [extracellular] + Periplasmic cytochromes c type oxidized [periplasm]
